Desipramine Action Pathway
Source: PathBank, through Pathway Commons. Organism: Homo sapiens.
Genes (37): ABCC8, ALG10B, ATP1A1, ATP1A2, ATP1A3, ATP1A4, ATP1B1, ATP1B2, ATP1B3, CACNA1A, CACNA1C, CACNA1G, CACNA1H, CACNA2D2, CACNB1, CHRNA4, CHRNB2, CYP2D6, FXYD2, GRIN1, GRIN2A, GRIN3A, KCND2, KCNE2, KCNH2, KCNIP2, KCNQ2, KCNQ3, KCNQ4, KCNQ5, ORAI1, SCN10A, SCN1B, SCN5A, SNTA1, SNTB1, SNTB2
Small molecules (6): 2-Hydroxy-desipramine glucuronide; 2-hydroxydesipramine; calcium(2+); desipramine; potassium(1+); sodium(1+)
Pathway Commons derived these pairs by rule from the database's reactions. Any PMIDs belong to those reactions, and may not test the pair.

Network:
Each of ABCC8, KCND2, KCNE2, KCNH2, KCNIP2 catalyses a step that precedes the step catalysed by ATP1A1, ATP1A2, ATP1A3, ATP1A4, ATP1B1, ATP1B2, ATP1B3, FXYD2 [PMID 2430951, 2477373, 2559024, 2838329, 8798450, 8918259 and 64 more].
ALG10B catalyses a step that precedes the step catalysed by ATP1A1, ATP1A2, ATP1A3, ATP1A4, ATP1B1, ATP1B2, ATP1B3, FXYD2.
Each of ATP1A1, ATP1A2, ATP1A3, ATP1A4, ATP1B1, ATP1B2, ATP1B3, FXYD2 catalyses a step that precedes the step catalysed by CHRNA4, CHRNB2, SCN10A, SCN1B, SCN5A [PMID 1309946, 1325650, 2430951, 2477373, 2559024, 2838329 and 51 more]; SNTA1, SNTB1, SNTB2.
Each of CHRNA4, CHRNB2 catalyses a step that precedes the step catalysed by ATP1A1, ATP1A2, ATP1A3, ATP1A4, ATP1B1, ATP1B2, ATP1B3, FXYD2 [PMID 1309946, 1325650, 2430951, 2477373, 2559024, 2838329 and 51 more].
desipramine is consumed under control of CYP2D6 [PMID 15172931, 15286053].
2-hydroxydesipramine is used to produce 2-Hydroxy-desipramine glucuronide.
desipramine is used to produce 2-hydroxydesipramine.
CYP2D6 controls production of 2-hydroxydesipramine.
Each of ABCC8, KCND2, KCNE2, KCNH2, KCNIP2 controls transport of the chemical potassium(1+) [PMID 9023774, 9230439, 9452476, 9831708, 10025409, 10219239 and 51 more].
ALG10B controls transport of the chemical potassium(1+).
Each of CACNA1A, CACNB1, GRIN1, GRIN2A, ORAI1 controls transport of the chemical calcium(2+) [PMID 1309948, 2457808, 2844759, 5961668, 6218823, 8107964 and 49 more].
Each of CACNA1C, CACNA2D2 controls transport of the chemical calcium(2+) [PMID 1309948, 2457808, 2844759, 5961668, 6218823, 7641683 and 63 more].
Each of CACNA1G, CACNA1H, GRIN3A, KCNQ2, KCNQ3, KCNQ4, KCNQ5 controls transport of the chemical calcium(2+).
Each of CHRNA4, CHRNB2 controls transport of the chemical sodium(1+) [PMID 1309946, 1325650, 7720699, 8626462, 8987816, 9037075 and 38 more]; potassium(1+); calcium(2+) [PMID 1309948, 2457808, 2844759, 5961668, 6218823, 8107964 and 49 more].
Each of SCN10A, SCN1B, SCN5A controls transport of the chemical sodium(1+) [PMID 1309946, 1325650, 7720699, 8626462, 8987816, 9037075 and 38 more].
Each of SNTA1, SNTB1, SNTB2 controls transport of the chemical sodium(1+).
Found in complexes with one another: ATP1A1, ATP1A2, ATP1A3, ATP1A4, ATP1B1, ATP1B2, ATP1B3, FXYD2 [PMID 14681455, 18075585, 19542013, 21228272, 25772291, 35803952 and 1 more].
Found in complexes with one another: CACNA1A, CACNA2D2, CACNB1.
Found in complexes with one another: GRIN1, GRIN2A, GRIN3A [PMID 14681455, 18184566, 19793963, 22246434, 24386575, 25556790 and 1 more].
Found in complexes with one another: CHRNA4, CHRNB2 [PMID 12202488].
Found in complexes with one another: KCND2, KCNIP2 [PMID 11747815, 14681455].
Found in complexes with one another: SCN10A, SCN1B.